Pathway figure: Endocannabinoid system – current implications for drug development
Paper: The endocannabinoid system – current implications for drug development. C. J. Fowler. J Intern Med. 2021 Jul;290(1):2-26. PMC8358957, F2
Automatic matches of the figure's words to Homo sapiens gene names (unchecked): ABHD6, FAAH, NAAA, DAGLA, DAGLB
Automatic matches of the figure's words to Mus musculus gene names (unchecked): oh, Abhd6, Faah, Naaa, Dagla, Daglb

Caption: AEA and 2‐AG turnover starting from the appropriate NAPE and diacylglycerol (DAG), respectively. The thick arrows show the canonical pathway, with alternate pathways (reviewed in [, ]) for the synthesis and degradation being shown with the thin arrows. Abbreviations (when not given in the text): AA, arachidonic acid; EA, ethanolamide; GE, glyceryl ester. Note that the PG‐EA, PG and PG‐GE species shown is F2α, but the corresponding D2 and E2 species are also formed. Note also that the PG‐GEs rapidly isomerize to form the corresponding PG‐1‐GEs, and this form dominates in PG‐GEs preparations that are commercially available.
